a (3R)-3-hydroxyacyl-[acp domain within a fatty acid synthase] (cpd48503) in ModelSEED biochemistry

formula C17H29N3O10PR3S, charge 0; SMILES *[NH2+][C@@H](COP(=O)([O-])OCC(C)(C)[C@@H](O)C(=O)NCCC(=O)NCCSC(=O)C[C@@H](*)O)C(*)=O

MetaCyc 3R-Hydroxyacyl-TYPE-I-FAS-ACPs

Consumed in:
- NADP + a (3R)-3-hydroxyacyl-[acp domain within a fatty acid synthase] <=> NADPH + H+ + a 3-oxoacyl-[acp domain within a fatty acid synthase] (rxn57781)
- a (3R)-3-hydroxyacyl-[acp domain within a fatty acid synthase] <=> H2O + a trans-2,3-dehydroacyl-[acp domain within a fatty acid synthase] (rxn58068)